PLS1 (plastin 1)
Signalling relations curated in SPIKE. Organism: Homo sapiens.

- Interacts with: ARF6 (Y2H) [PMID 17145710]